Organism: Homo sapiens
Assembly: Heterotetramer

Components:
heme (CHEBI:30413), 4 copies
HBZ (Hemoglobin subunit zeta, UniProt P02008), 2 copies
HBE1 (Hemoglobin subunit epsilon, UniProt P02100), 2 copies

Evidence: physical interaction evidence used in manual assertion (ECO:0000353); intact:EBI-9207586
References: PMID 11159543, PMID 7543751, PMID 19740759, PMID 9665850

Complex: Embryonic hemoglobin Gower-1 complex
Complex Portal accession: CPX-2928
Also called: Embryonic haemoglobin Gower-1 complex; Hemoglobin zeta-epsilon complex; HBZ-HBE; HBZ-HBE heterotetramer; embryonic hemoglobin zeta-epsilon complex; embryonic hemoglobin Gower-I complex

Embryonic hemoglobin Gower-1 complex is the early embryonic hemoglobin type and expressed predominantly in the yolk sac. Binds and transports oxygen and carbon dioxide to/from the peripheral tissues. It is replaced by embryonic hemoglobin HbE (Gower-2) (CPX-2927).

Properties: Two zeta chains and two epsilon chains. Each chain has a heme b group attached to it containing either an Fe2+ or Fe3+ ion. Oxygen only binds to Fe2+ ions, not Fe3+ ions. CO2 binds directly to the protein chains and therefore does not compete with oxygen binding. MW = 64 kD

Gene Ontology: oxygen transporter activity (GO:0005344); carbon dioxide transport (GO:0015670); oxygen transport (GO:0015671); hemoglobin complex (GO:0005833); oxygen binding (GO:0019825); carbon dioxide binding (GO:1902670)